SNX9: innate immunity interactions
Curated in InnateDB. Organism: Homo sapiens.

STAT5B physically associates with SNX9 gene (physical association; SNX9 DNA). chromatin immunoprecipitation array, CD4-positive, alpha-beta T cell, peripheral blood, PMID 24497979